Ortholog: immunoglobulin superfamily, member 8
KEGG ortholog K06730
Symbol: IGSF8, CD316

## Functional classification
* KEGG Orthology (KO) > Brite Hierarchies > Protein families: signaling and cellular processes > Exosome
* KEGG Orthology (KO) > Brite Hierarchies > Protein families: signaling and cellular processes > CD molecules
* Exosome > Exosomal proteins > Exosomal proteins of haemopoietic cells  (B-cell, T-cell, DC-cell, reticulocyte, and mast cell)
* Exosome > Exosomal proteins > Exosomal proteins of breast cancer cells
* Exosome > Exosomal proteins > Exosomal proteins of colorectal cancer cells
* Exosome > Exosomal proteins > Exosomal proteins of bladder cancer cells
* Exosome > Exosomal proteins > Exosomal proteins of melanoma cells
* CD molecules > Proteins

## Genes in model organisms
* Homo sapiens (human): IGSF8
* Mus musculus (house mouse): Igsf8
* Rattus norvegicus (rat): Igsf8
* Danio rerio (zebrafish): igsf8

## References
* Stipp CS et al. EWI-2 is a major CD9 and CD81 partner and member of a novel Ig protein subfamily. J Biol Chem 276:40545-54 (2001) doi:10.1074/jbc.M107338200
